MNXR157972: GTP 7 8-8 9-dihydrolase

Reaction: Formamidopyrimidine nucleoside triphosphate (MNXM1092966) = GTP (MNXM1103553) + H2O (WATER)
Not balanced or not checked.
Compounds:
- Formamidopyrimidine nucleoside triphosphate (MNXM1092966; biggM:fapnt)
- GTP (MNXM1103553; chebi:37565), C10H12N5O14P3, charge -4, SMILES NC1=NC2=C(N=CN2[C@@H]2O[C@H](COP(=O)([O-])OP(=O)([O-])OP(=O)([O-])[O-])[C@@H](O)[C@H]2O)C(=O)N1
- H2O (WATER; mnx:WATER), H2O, charge 0, SMILES [H]O[H]

The same reaction in each source database:
- BiGG GTPHL (GTP 7 8-8 9-dihydrolase): Formamidopyrimidine nucleoside triphosphate = GTP C10H12N5O14P3 + H2O H2O
